Operon: immR to int operon
Species: Bacillus subtilis 168
Database: SubtiWiki

Genes in order:
1. immR (BSU_04820): transcriptional repressor (Xre family)
2. immA (BSU_04810): site-specific protease
3. int (BSU_04800): integrase
